Doublecortin superfamily
Organism: Homo sapiens
Source: HGNC, mainclass

Members (10):
1. DCDC1, DCDC2, DCDC2B, DCDC2C, DCLK1, DCLK2, DCLK3, DCX, RP1, RP1L1